Organism: Yersinia pseudotuberculosis serotype O:1b (strain IP 31758)

Member: TDP-N-acetylfucosamine:lipid II N-acetylfucosaminyltransferase, gene wecF (YpsIP31758_0191), UniProt A7FD60, EC 2.4.1.325
  beta-D-ManNAcA-(1->4)-alpha-D-GlcNAc-di-trans,octa-cis-undecaprenyl diphosphate + dTDP-4-acetamido-4,6-dideoxy-alpha-D-galactose = alpha-D-FucNAc4-(1->4)-beta-D-ManNAcA-(1->4)-D-GlcNAc-undecaprenyl diphosphate + dTDP + H(+) [RHEA:28759]
  Location: Cell inner membrane; Peripheral membrane protein
  Evidence for the pathway: by sequence model
Member: UDP-N-acetyl-D-mannosaminuronic acid transferase, gene wecG (YpsIP31758_0193), UniProt A7FD62, EC 2.4.1.180
  UDP-N-acetyl-alpha-D-mannosaminouronate + N-acetyl-alpha-D-glucosaminyl-di-trans,octa-cis-undecaprenyl diphosphate = beta-D-ManNAcA-(1->4)-alpha-D-GlcNAc-di-trans,octa-cis-undecaprenyl diphosphate + UDP + H(+) [RHEA:28366]
  Function: Catalyzes the synthesis of Und-PP-GlcNAc-ManNAcA (Lipid II), the second lipid-linked intermediate involved in enterobacterial common antigen (ECA) synthesis.
  Evidence for the pathway: by sequence model
Member: Probable ECA polymerase, gene wzyE (YpsIP31758_0192), UniProt A7FD61
  Location: Cell inner membrane; Multi-pass membrane protein
  Function: Probably involved in the polymerization of enterobacterial common antigen (ECA) trisaccharide repeat units.
  Evidence for the pathway: by sequence model

Pathway: enterobacterial common antigen biosynthesis (bacterial outer membrane biogenesis) in Yersinia pseudotuberculosis serotype O:1b (strain IP 31758).
